An enzyme

## Reaction
- D-glucose + ubiquinone = D-glucono-1,5-lactone + ubiquinol

## Reactions in KEGG
- D-Glucose + Ubiquinone <=> D-Glucono-1,5-lactone + Ubiquinol (R06620)

## Substrates
- D-glucose; ubiquinone

## Products
- D-glucono-1,5-lactone; ubiquinol

## Pathways
- Pentose phosphate pathway (map00030)
- Metabolic pathways (map01100)
- Biosynthesis of secondary metabolites (map01110)

The enzyme described above: glucose 1-dehydrogenase (PQQ, quinone)
EC 1.1.5.2
Class: Oxidoreductases > Acting on the CH-OH group of donors > With a quinone or similar compound as acceptor
Systematic name: D-glucose:ubiquinone oxidoreductase
Also called: quinoprotein glucose dehydrogenase; membrane-bound glucose dehydrogenase; mGDH; glucose dehydrogenase (PQQ-dependent); glucose dehydrogenase (pyrroloquinoline-quinone); quinoprotein D-glucose dehydrogenase

## Comment
- Integral membrane protein containing PQQ as a cofactor. It also contains bound ubiquinone and Mg2+ or Ca2+. Electron acceptor is membrane ubiquinone but usually assayed with phenazine methosulfate. Like in all other quinoprotein alcohol dehydrogenases the catalytic domain has an 8-bladed propeller structure. It occurs in a wide range of bacteria. Catalyses a direct oxidation of the pyranose form of D-glucose to the lactone and thence to D-gluconate in the periplasm. Oxidizes other monosaccharides including the pyranose forms of pentoses.

## Orthologs
- quinoprotein glucose dehydrogenase (gcd, K00117): E. coli gcd

## History
- EC 1.1.5.2 created 1982 as EC 1.1.99.17, transferred 2003 to EC 1.1.5.2, modified 2010

## References
- Yamada M et al. Topological analysis of quinoprotein glucose dehydrogenase in Escherichia coli and its ubiquinone-binding site. J Biol Chem 268:12812-7 (1993) PMID:8509415
- Dewanti AR and Duine JA. Reconstitution of membrane-integrated quinoprotein glucose dehydrogenase apoenzyme with PQQ and the holoenzyme's mechanism of action. Biochemistry 37:6810-8 (1998) PMID:9578566
- Duine JA et al. Glucose dehydrogenase from Acinetobacter calcoaceticus: a 'quinoprotein'. FEBS Lett 108:443-6 (1979) PMID:520586
- Ameyama M et al. Existence of a novel prosthetic group, PQQ, in membrane-bound, electron transport chain-linked, primary dehydrogenases of oxidative bacteria. FEBS Lett 130:179-83 (1981) PMID:6793395
- Cozier GE and Anthony C. Structure of the quinoprotein glucose dehydrogenase of Escherichia coli modelled on that of methanol dehydrogenase from Methylobacterium extorquens. Biochem J 312 ( Pt 3):679-85 (1995) PMID:8554505
- Cozier GE et al. Characterization of the membrane quinoprotein glucose dehydrogenase from Escherichia coli and characterization of a site-directed mutant in which histidine-262 has been changed to tyrosine. Biochem J 340 ( Pt 3):639-47 (1999) PMID:10359647
- Elias M et al. C-terminal periplasmic domain of Escherichia coli quinoprotein glucose dehydrogenase transfers electrons to ubiquinone. J Biol Chem 276:48356-61 (2001) PMID:11604400
- James PL and Anthony C. The metal ion in the active site of the membrane glucose dehydrogenase of Escherichia coli. Biochim Biophys Acta 1647:200-5 (2003) PMID:12686133
- Elias MD et al. Occurrence of a bound ubiquinone and its function in Escherichia coli membrane-bound quinoprotein glucose dehydrogenase. J Biol Chem 279:3078-83 (2004) PMID:14612441
- Mustafa G et al. Amino acid residues interacting with both the bound quinone and coenzyme, pyrroloquinoline quinone, in Escherichia coli membrane-bound glucose dehydrogenase. J Biol Chem 283:22215-21 (2008) PMID:18550551
